MNXR134190: Prostaglandin H2:oxygen oxidoreductase

Reaction: 2 prostaglandin G2 = 2 prostaglandin H2 + O2
Mass and charge balanced.
EC numbers: 1.14.99.1 (prostaglandin-endoperoxide synthase)

The same reaction in each source database:
- ModelSEED rxn00053 (Prostaglandin H2:oxygen oxidoreductase): O2 + 2 Prostaglandin H2 = 2 PGG2
